palmitoleic acid
Danio rerio, Comparative Toxicogenomics Database, MeSH C008757

Effects on cell and tissue processes:
- [[Cadmium co-treated with [Polypropylenes results in increased abundance of Microplastics]] affects metabolic process] which results in increased abundance of palmitoleic acid, in Intestines (PMID 39288879)
- [[Cadmium co-treated with [Polyvinyl Chloride results in increased abundance of Microplastics]] affects metabolic process] which results in increased abundance of palmitoleic acid, in Intestines (PMID 39288879)
